Aamdc (MGI:MGI:1913523)
Organism: Mus musculus
Type: Gene Ontology causal activity model

Annotated activities:
- Aamdc acts causally upstream of or within positive regulation of fat cell differentiation [PMID 22279136]
- Aamdc has no recorded molecular function [GO_REF:0000015]
- Aamdc acts causally upstream of or within negative regulation of apoptotic process [PMID 22279136]
- Aamdc acts causally upstream of or within positive regulation of transcription by RNA polymerase II [PMID 22279136]